EC 2.3.1.301: mycobacterial beta-ketoacyl-[acyl carrier protein] synthase III (BRENDA)
Synonyms: FabH, mycobacterial 3-oxoacyl-[acyl carrier protein] synthase III, Rv0533c
MetaCyc pathways: fatty acid salvage; mycolate biosynthesis

Protein in Mycobacterium tuberculosis: fabH (P9WNG3) [Sachdeva 2008a, Alhamadsheh 2007, Sachdeva 2008b, Choi 2000, Scarsdale 2001, Brown 2005, Veyron-Churlet 2009, Musayev 2005]
Natural substrates and products in Mycobacterium tuberculosis: decanoyl-CoA + malonyl-[acyl-carrier protein] -> 3-oxolauroyl-[acyl-carrier protein] + CoA + CO2 [Choi 2000]; lauroyl-CoA + malonyl-[acyl-carrier protein] -> 3-oxomyristoyl-[acyl-carrier protein] + CoA + CO2 [Choi 2000]; FabH clearly prefers long-chain acyl-CoA substrates rather than acyl-ACP primers and does not utilize acetyl-CoA as a primer. No substrates: acetyl-CoA, butyryl-CoA, or isovaleryl-CoA [Choi 2000]; myristoyl-CoA + malonyl-[acyl-carrier protein] -> 3-oxopalmitoyl-[acyl-carrier protein] + CoA + CO2 [Choi 2000]; octanoyl-CoA + malonyl-[acyl-carrier protein] -> 3-oxodecanoyl-[acyl-carrier protein] + CoA + CO2 [Choi 2000]; palmitoyl-CoA + malonyl-[acyl-carrier protein] -> 3-oxostearoyl-[acyl-carrier protein] + CoA + CO2 [Choi 2000]
Substrates and products in Mycobacterium tuberculosis: octanoyl-CoA + malonyl-[acyl-carrier protein] -> 3-oxodecanoyl-[acyl-carrier protein] + CoA + CO2 [Sachdeva 2008a]; decanoyl-CoA + malonyl-[acyl-carrier protein] -> 3-oxolauroyl-[acyl-carrier protein] + CoA + CO2 [Sachdeva 2008a]; lauroyl-CoA + malonyl-[acyl-carrier protein] -> 3-oxomyristoyl-[acyl-carrier protein] + CoA + CO2 [Sachdeva 2008a]; myristoyl-CoA + malonyl-[acyl-carrier protein] -> 3-oxopalmitoyl-[acyl-carrier protein] + CoA + CO2 [Sachdeva 2008a]; palmitoyl-CoA + malonyl-[acyl-carrier protein] -> 3-oxostearoyl-[acyl-carrier protein] + CoA + CO2 [Sachdeva 2008a]; dodecanoyl-CoA + malonyl-[acyl-carrier protein] -> 3-oxotetradecanoyl-[acyl-carrier protein] + CoA + CO2 [Sachdeva 2008a]; enzyme catalyzes a Claisen-type condensation between long chain acyl-CoA substrates such as myristoyl-CoA (C14) and malonyl-ACP. No substrates: acetyl-CoA, butanoyl-CoA [Scarsdale 2001]; myristoyl-CoA + a malonyl-[acyl-carrier protein] -> 3-oxopalmitoyl-[acyl-carrier protein] + CoA + CO2 [Scarsdale 2001]; arachoyl-CoA + malonyl-[ACP] -> 3-oxodocosanoyl-[ACP] + CoA + CO2 [Brown 2005]; decanoyl-CoA + malonyl-[ACP] -> 3-oxododecanoyl-[ACP] + CoA + CO2 [Brown 2005]; dodecanoyl-CoA + malonyl-[ACP] -> 3-oxotetradecanoyl-[ACP] + CoA + CO2 [Brown 2005]; hexanoyl-CoA + malonyl-[ACP] -> 3-oxooctanoyl-[ACP] + CoA + CO2 (ACP i.e. Escherichia coli acyl-carrier protein) [Brown 2005]; octanoyl-CoA + malonyl-[AcpM] -> 3-oxodecanoyl-[ACP] + CoA + CO2 (AcpM i.e. natural partner Mycobacterium tuberculosis acyl-carrier protein) [Brown 2005]; palmitoyl-CoA + malonyl-[ACP] -> 3-oxostearoyl-[ACP] + CoA + CO2 [Brown 2005]; stearoyl-CoA + malonyl-[ACP] -> 3-oxoicosanoyl-[ACP] + CoA + CO2 [Brown 2005]; tetradecanoyl-CoA + malonyl-[ACP] -> 3-oxopalmitoyl-[ACP] + CoA + CO2 [Brown 2005]
Inhibitors (-) in Mycobacterium tuberculosis: CoA decyldisulfide [Alhamadsheh 2007]; CoA octyldisulfide [Alhamadsheh 2007]; 1-([[(2-hydroxyethyl)disulfanyl]carbonyl]oxy)octane [Sachdeva 2008b]; 11-[[(decyldisulfanyl)carbonyl]oxy]undecanoic acid [Sachdeva 2008b]; 11-[[(decyloxy)carbonyl]disulfanyl]undecanoic acid [Sachdeva 2008b]; not inhibitory: cerulenin [Choi 2000]; thiolactomycin [Choi 2000]
IC50 in Mycobacterium tuberculosis: 0.0012 mM for CoA decyldisulfide (pH 7.4, 23°C) [Alhamadsheh 2007]; 0.0301 mM for CoA octyldisulfide (pH 7.4, 23°C) [Alhamadsheh 2007]; 0.0024 mM for 11-[[(decyloxy)carbonyl]disulfanyl]undecanoic acid (pH 7.4, 23°C) [Sachdeva 2008b]; 0.0027 mM for 11-[[(decyldisulfanyl)carbonyl]oxy]undecanoic acid (pH 7.4, 23°C) [Sachdeva 2008b]; 0.0038 mM for 1-([[(2-hydroxyethyl)disulfanyl]carbonyl]oxy)octane (pH 7.4, 23°C) [Sachdeva 2008b]
Specific activity in Mycobacterium tuberculosis: 0.0013 µmol/min/mg (substrate palmitoyl-CoA, pH 7., 37°C) [Choi 2000]; 0.0134 µmol/min/mg (substrate octanoyl-CoA, pH 7., 37°C) [Choi 2000]; 0.0269 µmol/min/mg (substrate decanoyl-CoA, pH 7., 37°C) [Choi 2000]; 0.0569 µmol/min/mg (substrate myristoyl-CoA, pH 7., 37°C) [Choi 2000]; 0.13 µmol/min/mg (substrate lauroyl-CoA, pH 7., 37°C) [Choi 2000]; 0.00006 µmol/min/mg (substrates arachoyl-CoA and malonyl-[ACP], pH 7, 37°C) [Brown 2005]; 0.0004 µmol/min/mg (substrates hexanoyl-CoA and malonyl-[ACP], pH 7, 37°C) [Brown 2005]; 0.0006 µmol/min/mg (substrates stearoyl-CoA and malonyl-[ACP], pH 7, 37°C) [Brown 2005]; 0.0013 µmol/min/mg (substrates palmitoyl-CoA and malonyl-[ACP], pH 7, 37°C) [Brown 2005]; 0.00174 µmol/min/mg (substrates hexanoyl-CoA and malonyl-[AcpM], pH 7, 37°C) [Brown 2005]; 0.0022 µmol/min/mg (substrates tetradecanoyl-CoA and malonyl-[ACP], pH 7, 37°C) [Brown 2005]; 0.00549 µmol/min/mg (substrates octanoyl-CoA and malonyl-[AcpM], pH 7, 37°C) [Brown 2005]; 0.006 µmol/min/mg (substrates octanoyl-CoA and malonyl-[ACP], pH 7, 37°C) [Brown 2005]; 0.00616 µmol/min/mg (substrates decanoyl-CoA and malonyl-[AcpM], pH 7, 37°C) [Brown 2005]; 0.0063 µmol/min/mg (substrates decanoyl-CoA and malonyl-[ACP], pH 7, 37°C) [Brown 2005]; 0.00724 µmol/min/mg (substrates dodecanoyl-CoA and malonyl-[AcpM], pH 7, 37°C) [Brown 2005]; 0.008 µmol/min/mg (substrates dodecanoyl-CoA and malonyl-[ACP], pH 7, 37°C) [Brown 2005]; 0.009 µmol/min/mg (substrates arachoyl-CoA and malonyl-[AcpM], pH 7, 37°C) [Brown 2005]; 0.00927 µmol/min/mg (substrates palmitoyl-CoA and malonyl-[AcpM], pH 7, 37°C) [Brown 2005]; 0.00946 µmol/min/mg (substrates tetradecanoyl-CoA and malonyl-[AcpM], pH 7, 37°C) [Brown 2005]; 0.0104 µmol/min/mg (substrates stearoyl-CoA and malonyl-[AcpM], pH 7, 37°C) [Brown 2005]
Function in Mycobacterium tuberculosis: metabolism (reaction occurs at both subunits and shows strict specificity for dodecyl-CoA) [Sachdeva 2008a]; metabolism (ordering or closing of the FabH on the substrate or inhibitor is required for efficient reaction with the active site cysteine. The acyl-CoA reactant, in principle, could synchronously bind to both arms of the exposed substrate binding site. Movement to the closed form, and reaction with Cys112, would follow. CoA product released from the mouth of the pantetheinate channel would then complete the first stage of the reaction) [Sachdeva 2008b]
Post-translational modification in Mycobacterium tuberculosis: phosphoprotein (FabH is efficiently phosphorylated in vitro by several mycobacterial Ser/Thr protein kinases, particularly by PknF and PknA, as well as in vivo. Residues Thr45 is the unique phosphoacceptor. Thr 45 is located at the entrance of the substrate channel) [Veyron-Churlet 2009]
Variants in Mycobacterium tuberculosis: C122A (loss of activity) [Sachdeva 2008a]; A246F (mutation introduces a large obstructive group into the pantetheinate channel, no detectable catalytic activity) [Sachdeva 2008b]; C112A (mutation of active site residue, no detectable activity) [Sachdeva 2008b]; C122A (0.25% of wild-type activity) [Brown 2005]; H258A (0.46% of wild-type activity) [Brown 2005]; N289A (0.51% of wild-type activity) [Brown 2005]; R161A (69.7% of wild-type activity) [Brown 2005]; R46A (7.3% of wild-type activity) [Brown 2005]; R46A/R161A (0.31% of wild-type activity) [Brown 2005]; T97F (0.47% of wild-type activity) [Brown 2005]; W42A (21.5% of wild-type activity) [Brown 2005]; W42A/R161A (0.24% of wild-type activity) [Brown 2005]; T45A (complete loss of activity) [Veyron-Churlet 2009]; C112A (inactive) [Musayev 2005]
Subunits in Mycobacterium tuberculosis: dimer (2 * 36903, ESI mass spectrometry and crystallization data) [Sachdeva 2008a]; dimer (2 * 37000, SDS-PAGE) [Scarsdale 2001]
Molecular weight in Mycobacterium tuberculosis: 76600 Da (gel filtration) [Scarsdale 2001]
Crystal structure in Mycobacterium tuberculosis: strucure of FabH with CoAdecyl disulfide inhibitor. The decyl chain binds in acyl-binding channels of both subunits through disulfide linkage to the active site cysteine. Both subunits of FabH can react with substrates or inhibitor [Sachdeva 2008a]; enzyme in complex with inhibitor CoA methyldisulfide [Alhamadsheh 2007]; wild-type and mutant A246F in complex with inhibitors [Sachdeva 2008b]; strucure to 2.1 A resolution. A CoA/malonyl-ACP-binding channel leads from the enzyme surface to the buried active-site cysteine residue, and a second hydrophobic channel leads from the active site. In the ecFabH structure, this channel is blocked by a phenylalanine residue, whereas in Microbacterium tuberculosisFabH, this residue is a threonine, which permits binding of longer acyl chains [Scarsdale 2001]; structure of mutant C112A with lauroyl-coenzyme A. An elongated channelextending from the mutated active-site cysteine defines the acyl group binding locus. CoA lies in a second channel, bound primarily through interactions of its nucleotide group at the enzyme surface [Musayev 2005]
Cloning in Mycobacterium tuberculosis: expression in Escherichia coli [Sachdeva 2008a, Brown 2005]
Names used in Mycobacterium tuberculosis: FabH [Alhamadsheh 2007, Choi 2000, Scarsdale 2001, Musayev 2005]; Rv0533c [Choi 2000, Musayev 2005]

Protein in Mycobacterium tuberculosis H37Rv: fabH (P9WNG3) [Alhamadsheh 2007, Choi 2000, Scarsdale 2001, Brown 2005, Veyron-Churlet 2009]
Natural substrates and products in Mycobacterium tuberculosis H37Rv: decanoyl-CoA + malonyl-[acyl-carrier protein] -> 3-oxolauroyl-[acyl-carrier protein] + CoA + CO2 [Choi 2000]; lauroyl-CoA + malonyl-[acyl-carrier protein] -> 3-oxomyristoyl-[acyl-carrier protein] + CoA + CO2 [Choi 2000]; FabH clearly prefers long-chain acyl-CoA substrates rather than acyl-ACP primers and does not utilize acetyl-CoA as a primer. No substrates: acetyl-CoA, butyryl-CoA, or isovaleryl-CoA [Choi 2000]; myristoyl-CoA + malonyl-[acyl-carrier protein] -> 3-oxopalmitoyl-[acyl-carrier protein] + CoA + CO2 [Choi 2000]; octanoyl-CoA + malonyl-[acyl-carrier protein] -> 3-oxodecanoyl-[acyl-carrier protein] + CoA + CO2 [Choi 2000]
Substrates and products in Mycobacterium tuberculosis H37Rv: enzyme catalyzes a Claisen-type condensation between long chain acyl-CoA substrates such as myristoyl-CoA (C14) and malonyl-ACP. No substrates: acetyl-CoA, butanoyl-CoA [Scarsdale 2001]; myristoyl-CoA + a malonyl-[acyl-carrier protein] -> 3-oxopalmitoyl-[acyl-carrier protein] + CoA + CO2 [Scarsdale 2001]; arachoyl-CoA + malonyl-[ACP] -> 3-oxodocosanoyl-[ACP] + CoA + CO2 [Brown 2005]; decanoyl-CoA + malonyl-[ACP] -> 3-oxododecanoyl-[ACP] + CoA + CO2 [Brown 2005]; dodecanoyl-CoA + malonyl-[ACP] -> 3-oxotetradecanoyl-[ACP] + CoA + CO2 [Brown 2005]; hexanoyl-CoA + malonyl-[ACP] -> 3-oxooctanoyl-[ACP] + CoA + CO2 (ACP i.e. Escherichia coli acyl-carrier protein) [Brown 2005]; octanoyl-CoA + malonyl-[AcpM] -> 3-oxodecanoyl-[ACP] + CoA + CO2 (AcpM i.e. natural partner Mycobacterium tuberculosis acyl-carrier protein) [Brown 2005]

Protein in Mycobacterium tuberculosis ATCC 25618: fabH (P9WNG3) [Sachdeva 2008a, Sachdeva 2008b, Musayev 2005]
Substrates and products in Mycobacterium tuberculosis ATCC 25618: octanoyl-CoA + malonyl-[acyl-carrier protein] -> 3-oxodecanoyl-[acyl-carrier protein] + CoA + CO2 [Sachdeva 2008a]; decanoyl-CoA + malonyl-[acyl-carrier protein] -> 3-oxolauroyl-[acyl-carrier protein] + CoA + CO2 [Sachdeva 2008a]; lauroyl-CoA + malonyl-[acyl-carrier protein] -> 3-oxomyristoyl-[acyl-carrier protein] + CoA + CO2 [Sachdeva 2008a]; myristoyl-CoA + malonyl-[acyl-carrier protein] -> 3-oxopalmitoyl-[acyl-carrier protein] + CoA + CO2 [Sachdeva 2008a]; palmitoyl-CoA + malonyl-[acyl-carrier protein] -> 3-oxostearoyl-[acyl-carrier protein] + CoA + CO2 [Sachdeva 2008a]

References:
[Sachdeva 2008a] Sachdeva, S.; Musayev, F.; Alhamadsheh, M.; Neel Scarsdale, J.; Tonie Wright, H.; Reynolds, K. Probing reactivity and substrate specificity of both subunits of the dimeric Mycobacterium tuberculosis FabH using alkyl-CoA disulfide inhibitors and acyl-CoA substrates (2008), Bioorg. Chem., 36, 85-90 .
[Alhamadsheh 2007] Alhamadsheh, M.; Musayev, F.; Komissarov, A.; Sachdeva, S.; Wright, H.; Scarsdale, N.; Florova, G.; Reynolds, K. Alkyl-CoA disulfides as inhibitors and mechanistic probes for FabH enzymes (2007), Chem. Biol., 14, 513-524 .
[Sachdeva 2008b] Sachdeva, S.; Musayev, F.; Alhamadsheh, M.; Scarsdale, J.; Wright, H.; Reynolds, K. Separate entrance and exit portals for ligand traffic in Mycobacterium tuberculosis FabH (2008), Chem. Biol., 15, 402-412 .
[Choi 2000] Choi, K.; Kremer, L.; Besra, G.; Rock, C. Identification and substrate specificity of beta-ketoacyl (acyl carrier protein) synthase III (mtFabH) from Mycobacterium tuberculosis (2000), J. Biol. Chem., 275, 28201-28207 .
[Scarsdale 2001] Scarsdale, J.; Kazanina, G.; He, X.; Reynolds, K.; Wright, H. Crystal structure of the Mycobacterium tuberculosis beta-ketoacyl-acyl carrier protein synthase III (2001), J. Biol. Chem., 276, 20516-20522 .
[Brown 2005] Brown, A.; Sridharan, S.; Kremer, L.; Lindenberg, S.; Dover, L.; Sacchettini, J.; Besra, G. Probing the mechanism of the Mycobacterium tuberculosis beta-ketoacyl-acyl carrier protein synthase III mtFabH Factors influencing catalysis and substrate specificity (2005), J. Biol. Chem., 280, 32539-32547 .
[Veyron-Churlet 2009] Veyron-Churlet, R.; Molle, V.; Taylor, R.; Brown, A.; Besra, G.; Zanella-Cleon, I.; Fuetterer, K.; Kremer, L. The Mycobacterium tuberculosis beta-ketoacyl-acyl carrier protein synthase III activity is inhibited by phosphorylation on a single threonine residue (2009), J. Biol. Chem., 284, 6414-6424 .
[Musayev 2005] Musayev, F.; Sachdeva, S.; Scarsdale, J.; Reynolds, K.; Wright, H. Crystal structure of a substrate complex of Mycobacterium tuberculosis beta-ketoacyl-acyl carrier protein synthase III (FabH) with lauroyl-coenzyme A (2005), J. Mol. Biol., 346, 1313-1321 .